L-serine biosynthesis in Streptococcus suis (strain 05ZYH33)

Class: Amino-acid biosynthesis

Sub-pathway: L-serine from 3-phospho-D-glycerate
Step 2 of 3: Phosphoserine aminotransferase, gene serC (SSU05_0665), UniProt A4VU42, EC 2.6.1.52
  O-phospho-L-serine + 2-oxoglutarate = 3-phosphooxypyruvate + L-glutamate [RHEA:14329]
  4-(phosphooxy)-L-threonine + 2-oxoglutarate = (R)-3-hydroxy-2-oxo-4-phosphooxybutanoate + L-glutamate [RHEA:16573]
  Cofactors: pyridoxal 5'-phosphate
  Location: Cytoplasm
  Function: Catalyzes the reversible conversion of 3-phosphohydroxypyruvate to phosphoserine and of 3-hydroxy-2-oxo-4-phosphonooxybutanoate to phosphohydroxythreonine.
  Evidence for the pathway: by sequence model
